Pathway: benzoate degradation via hydroxylation
Organism: Acinetobacter baylyi (strain ATCC 33305 / BD413 / ADP1)

Class: Aromatic compound metabolism

Sub-pathway: 3,4-dihydroxybenzoate from benzoate
Step 2 of 2: p-hydroxybenzoate hydroxylase, gene pobA (ACIAD1719), UniProt Q03298, EC 1.14.13.2
  4-hydroxybenzoate + NADPH + O2 + H(+) = 3,4-dihydroxybenzoate + NADP(+) + H2O [RHEA:19477]
  Cofactors: FAD
  Evidence for the pathway: by similarity

Sub-pathway: catechol from benzoate
Step 1 of 2: Benzoate 1,2-dioxygenase subunit alpha, gene benA (ACIAD1436), UniProt P07769, EC 1.14.12.10
  benzoate + NADH + O2 + H(+) = (1R,6S)-1,6-dihydroxycyclohexa-2,4-diene-1-carboxylate + NAD(+) [RHEA:12633]
  Cofactors: [2Fe-2S] cluster, Fe cation
  Function: Degradation of benzoate to 2-hydro-1,2-dihydroxybenzoate (DHB).
Step 1 of 2: Benzoate 1,2-dioxygenase subunit beta, gene benB (ACIAD1437), UniProt P07770, EC 1.14.12.10
  benzoate + NADH + O2 + H(+) = (1R,6S)-1,6-dihydroxycyclohexa-2,4-diene-1-carboxylate + NAD(+) [RHEA:12633]
  Function: Degradation of benzoate to 2-hydro-1,2-dihydroxybenzoate (DHB). The beta subunit may be responsible for the substrate specificity of the enzyme.
Step 2 of 2: 1,6-dihydroxycyclohexa-2,4-diene-1-carboxylate dehydrogenase, gene benD (ACIAD1439), UniProt P07772, EC 1.3.1.25
  (1R,6S)-1,6-dihydroxycyclohexa-2,4-diene-1-carboxylate + NAD(+) = catechol + CO2 + NADH [RHEA:11560]
